PCDHB11
Organism: Homo sapiens
Identifier: Q9Y5F2
Protein name: Protocadherin beta-11

Regulation collected from pathway and interaction resources:
- PCDHB11 (Protocadherin beta-11) acts on PCDHB11 [CellChatDB; PMID 32694982, 35253643]

Intercellular roles and location: adhesion, cell adhesion, cell surface, cell surface ligand, extracellular, plasma membrane, plasma membrane transmembrane, receptor, transmembrane, transmembrane predicted